Reaction: 7-methylxanthine:oxygen oxidoreductase (demethylating)
KEGG reaction R07965

[Equation]
7-Methylxanthine + NADH + H+ + Oxygen <=> Xanthine + NAD+ + Formaldehyde + H2O

[Compounds]
  H2O (C00001, H2O)
  NAD+ (C00003, C21H28N7O14P2)
  NADH (C00004, C21H29N7O14P2)
  Oxygen (C00007, O2)
  Formaldehyde (C00067, CH2O)
  H+ (C00080, H)
  Xanthine (C00385, C5H4N4O2)
  7-Methylxanthine (C16353, C6H6N4O2)

[Substrate-product pairs]
  NAD+ / NADH (RC00001)
  Formaldehyde / 7-Methylxanthine (RC01797)
  Xanthine / 7-Methylxanthine (RC01827)

[Pathways]
  Caffeine metabolism (map00232)
  Metabolic pathways (map01100)
  Biosynthesis of secondary metabolites (map01110)
  Microbial metabolism in diverse environments (map01120)

[Modules]
  Caffeine degradation, caffeine => xanthine (M00915)

[Enzymes]
  7-methylxanthine demethylase (EC 1.14.13.128)

[Orthologs]
  7-methylxanthine demethylase (ndmC, K21724)

[Cross-references]
  RHEA: 30314
